MNXR117094: pappalysin-1

Reaction: an insulin-like growth factor-binding protein 4 + H2O = 2 C-terminal proteinogenic amino-acid residue
Not balanced or not checked.
EC numbers: 3.4.24.79 (pappalysin-1)

The same reaction in each source database:
- MetaCyc RXN-11688: H2O + an insulin-like growth factor-binding protein 4 => 2 a peptide
